Caption: Activation of Wnt signaling during muscle regeneration. (A) In quiescent satellite cells, Wnt signaling (blue line) is inactive; (B, C) Canonical Wnt signaling suppresses the Notch pathway, leading the satellite cell to switch from proliferation to differentiation. (D) Wnt signaling induces myogenic gene expression via Barx2 activation, stimulates Follistatin, inhibits myostatin, and translocates the negative regulator Setdb1 into the cytoplasm, promoting myoblast development and fusion. (E) Finally, Wnt activity returns to low levels. Overall, Wnt/β-catenin signaling must be regulated in a timely manner for muscle regeneration to occur.,,-)
Paper: Importance of Sclerostin as Bone-Muscle Mediator Crosstalk. I Gusti Putu Suka Aryana, et al. Ann Geriatr Med Res. 2022 Jun;26(2):72-82. PMC9271392, F4
Pathway figure: Importance of Sclerostin as Bone-Muscle Mediator Crosstalk
